BioModels MODEL2021747594: Ma2007_HumanMetabol_wEnergy (part 5 of 13)

Publication: PMID 17882155

- (Gal)2 (GalNAc)1 (GlcA)1 (Xyl)1 (Ser)1: symbol G00158
- (Gal)2 (GalNAc)1 (GlcA)2 (Xyl)1 (Ser)1: symbol G00159
- (Gal)2 (GalNAc)2 (GlcA)2 (Xyl)1 (Ser)1: symbol G00160
- (Gal)2 (GlcA)2 (GlcNAc)1 (Xyl)1 (Ser)1: symbol G00163
- (Gal)2 (GlcA)2 (GlcNAc)2 (Xyl)1 (Ser)1: symbol G00164
- (Gal)2 (GalNAc)1 (Glc)1 (LFuc)1 (Neu5Ac)1 (Cer)1: symbol G00166
- (Glc)2 (GlcNAc)2 (Man)9 (Asn)1: symbol G00171
- (GlcNAc)4 (LFuc)1 (Man)3 (Asn)1: symbol G00178
- (Gal)4 (Glc)1 (GlcNAc)3 (LFuc)1 (Cer)1: symbol G04561
- (Gal)4 (Glc)1 (GlcNAc)3 (LFuc)1 (Cer)1: symbol G10511
- (GlcNAc)2 (Man)4 (PP-Dol)1: symbol G10526
- (GlcNAc)2 (Man)6 (PP-Dol)1: symbol G10595
- (GlcNAc)2 (Man)7 (PP-Dol)1: symbol G10596
- (GlcNAc)2 (Man)8 (PP-Dol)1: symbol G10597
- (Glc)1 (GlcNAc)2 (Man)9 (PP-Dol)1: symbol G10598
- (Glc)2 (GlcNAc)2 (Man)9 (PP-Dol)1: symbol G10599
- Temazepam (USP): symbol D00370
- vitamin E radical: symbol CE5020
- (5Z,13E)-11alpha-Hydroxy-9,15-dioxoprost-13-enoate: symbol C04707
- Retinyl-ester-(cellular-retinol-binding-protein): symbol C04680
- [Acetyl-CoA:carbon-dioxide ligase (ADP-forming)]: symbol C04681
- [Methylmalonyl-CoA:pyruvate carboxytransferase]: symbol C04682
- 2-[3-Carboxy-3-(methylammonio)propyl]-L-histidine: symbol C04692
- [3-Methyl-2-oxobutanoate dehydrogenase (lipoamide)]: symbol C04726
- [Propionyl-CoA:carbon-dioxide ligase (ADP-forming)]: symbol C04727
- Apo-[acetyl-CoA:carbon-dioxide ligase (ADP-forming)]: symbol C04735
- Apo-[methylmalonyl-CoA:pyruvate carboxytransferase]: symbol C04736
- Protein C-terminal S-farnesyl-L-cysteine methyl ester: symbol C04748
- Glycoprotein N-acetyl-D-glucosaminyl-phospho-D-mannose: symbol C04755
- Apo-[propionyl-CoA:carbon-dioxide ligase (ADP-forming)]: symbol C04763

Reactions
1. RE3393: NAD+ + 3(S),6(R)-dihydroxy-tetradec-8Z-enoate <=> NADH + H+ + 3-oxo-6(R)-hydroxy-tetradec-8-cis-enoate
2. RE3387: NAD+ + 3(S),8(R)-dihydroxy-6E,10Z-hexadecadienoate <=> NADH + H+ + 3-oxo-8(R)-hydroxy-hexadeca-6E,10Z-dienoate
3. RE3383: CoA + 3-oxo-10(R)-hydroxy-octadeca-6E,8E,12Z-trienoate <=> Acetyl-CoA + 8(R)-hydroxy-hexadeca-4E,6E,10Z-trienoate
4. RE3388: CoA + 3-oxo-6(R)-hydroxy-tetradec-8-cis-enoate <=> Acetyl-CoA + 4(R)-hydroxy-dodec-6Z-enoate
5. RE3384: CoA + 3-oxo-8(R)-hydroxy-hexadeca-6E,10Z-dienoate <=> Acetyl-CoA + 6(R)-hydroxy-tetradeca-4E,8Z-dienoate
6. RE3392: NADPH + H+ + 6(R)-hydroxy-tetradeca-2E,4E,8Z-trienoate <=> NADP+ + 6(R)-hydroxy-tetradeca-2E,8Z-dienoate
7. RE3390: H2O + 6(R)-hydroxy-tetradeca-2E,8Z-dienoate <=> 3(S),6(R)-dihydroxy-tetradec-8Z-enoate
8. RE3389: Oxygen + 6(R)-hydroxy-tetradeca-4E,8Z-dienoate => H2O2 + 6(R)-hydroxy-tetradeca-2E,4E,8Z-trienoate
9. RE3391: NADPH + H+ + 8(R)-hydroxy-hexadeca-2E,4E,6E,10Z-tetraenoate <=> NADP+ + 8(R)-hydroxy-hexadeca-2E,6E,10Z-trienoate
10. RE3386: H2O + 8(R)-hydroxy-hexadeca-2E,6E,10Z-trienoate <=> 3(S),8(R)-dihydroxy-6E,10Z-hexadecadienoate
11. RE3385: Oxygen + 8(R)-hydroxy-hexadeca-4E,6E,10Z-trienoate => H2O2 + 8(R)-hydroxy-hexadeca-2E,4E,6E,10Z-tetraenoate
12. RE3402: NAD+ + 3(S),6(S)-dihydroxy-tetradec-8Z-enoate <=> NADH + H+ + 3-oxo-6(S)-hydroxy-tetradec-8Z-enoate
13. RE3399: NAD+ + 3(S),8(S)-dihydroxy-6E,10Z-hexadecadienoate <=> NADH + H+ + 3-oxo-8(S)-hydroxy-hexadeca-6E,10Z-dienoate
14. RE3396: CoA + 3-oxo-10(S)-hydroxy-octadeca-6E,8E,12Z-trienoate <=> Acetyl-CoA + 8(S)-hydroxy-hexadeca-4E,6E-10Z-trienoate
15. RE3400: CoA + 3-oxo-6(S)-hydroxy-tetradec-8Z-enoate <=> Acetyl-CoA + 4(S)-hydroxy-dodec-6Z-enoate
16. RE3394: CoA + 3-oxo-8(S)-hydroxy-hexadeca-6E,10Z-dienoate <=> Acetyl-CoA + 6(S)-hydroxy-tetradeca-4E,8Z-dienoate
17. RE3404: NADPH + H+ + 6(S)-hydroxy-tetradeca-2E,4E,8Z-trienoate <=> NADP+ + 6(S)-hydroxy-tetradeca-2E,8Z-dienoate
18. RE3401: H2O + 6(S)-hydroxy-tetradeca-2E,8Z-dienoate <=> 3(S),6(S)-dihydroxy-tetradec-8Z-enoate
19. RE3395: Oxygen + 6(S)-hydroxy-tetradeca-4E,8Z-dienoate => H2O2 + 6(S)-hydroxy-tetradeca-2E,4E,8Z-trienoate
20. RE3403: NADPH + H+ + 8(S)-hydroxy-hexadeca-2E,4E,6E,10Z-tetraenoate <=> NADP+ + 8(S)-hydroxy-hexadeca-2E,6E,10Z-trienoate
21. RE3398: H2O + 8(S)-hydroxy-hexadeca-2E,6E,10Z-trienoate <=> 3(S),8(S)-dihydroxy-6E,10Z-hexadecadienoate
22. RE3397: Oxygen + 8(S)-hydroxy-hexadeca-4E,6E-10Z-trienoate => H2O2 + 8(S)-hydroxy-hexadeca-2E,4E,6E,10Z-tetraenoate
23. R00420: UDP-N-acetyl-D-glucosamine => UDP-N-acetyl-D-mannosamine
24. R00768: L-Glutamine + D-Fructose 6-phosphate => L-Glutamate + D-Glucosamine 6-phosphate
25. R01115: CMP-N-acetylneuraminate + Ferrocytochrome b5 + Oxygen + H+ => CMP-N-glycoloylneuraminate + Ferricytochrome b5 + H2O
26. R01200: N-Acetyl-D-glucosamine + H2O => D-Glucosamine + Acetate
27. R01201: ATP + N-Acetyl-D-glucosamine => ADP + N-Acetyl-D-glucosamine 6-phosphate
28. R01207: N-Acetyl-D-glucosamine <=> N-Acetyl-D-mannosamine
29. R01117: CTP + N-Acetylneuraminate => Pyrophosphate + CMP-N-acetylneuraminate
30. R01804: N-Acetylneuraminate + Orthophosphate => N-Acetyl-D-mannosamine + Phosphoenolpyruvate + H2O
31. R01811: N-Acetylneuraminate <=> N-Acetyl-D-mannosamine + Pyruvate
32. R01803: N-Acetylneuraminate + Ferrocytochrome b5 + Oxygen + H+ => N-Glycoloyl-neuraminate + Ferricytochrome b5 + H2O
33. R01204: Acetyl-CoA + D-Glucosamine => CoA + N-Acetyl-D-glucosamine
34. R01961: ATP + D-Glucosamine => ADP + D-Glucosamine 6-phosphate
35. R00765: D-Glucosamine 6-phosphate + H2O => D-Fructose 6-phosphate + NH3
36. R02058: Acetyl-CoA + D-Glucosamine 6-phosphate => CoA + N-Acetyl-D-glucosamine 6-phosphate
37. R02059: N-Acetyl-D-glucosamine 6-phosphate + H2O => D-Glucosamine 6-phosphate + Acetate
38. R02086: N-Acetyl-D-glucosamine 6-phosphate <=> N-Acetyl-D-glucosamine 1-phosphate
39. R01206: Chitin + H2O <=> N-Acetyl-D-glucosamine + Chitin
40. R02334: Chitin + H2O <=> N-Acetyl-D-glucosaminide + Chitin
41. R02705: ATP + N-Acetyl-D-mannosamine => ADP + N-Acetyl-D-mannosamine 6-phosphate
42. R00022: Chitobiose + H2O => N-Acetyl-D-glucosamine
43. R04215: CTP + N-Glycoloyl-neuraminate => Pyrophosphate + CMP-N-glycoloylneuraminate
44. R00415: UTP + N-Acetyl-D-glucosamine 1-phosphate => Pyrophosphate + UDP-N-acetyl-D-glucosamine
45. RE0314: 2,3,2',3'-Tetrakis(3-hydroxytetradecanoyl)-D-glucosaminyl-1,6-beta- <=> D-Glucosamine 6-phosphate
46. RE0072: Acetyl-CoA + 2,3,2',3'-Tetrakis(3-hydroxytetradecanoyl)-D-glucosaminyl-1,6-beta- <=> CoA + N-Acetyl-D-glucosamine 1-phosphate
47. R04435: N-Acetylneuraminate 9-phosphate + Orthophosphate => N-Acetyl-D-mannosamine 6-phosphate + Phosphoenolpyruvate + H2O
48. R02725: Reduced adrenal ferredoxin + Androst-4-ene-3,17-dione + Oxygen => 11beta-Hydroxyandrost-4-ene-3,17-dione + Oxidized adrenal ferredoxin + H2O
49. R02350: 3'-Phosphoadenylyl sulfate + Estrone => Adenosine 3',5'-bisphosphate + Estrone 3-sulfate
50. RE1587: NADPH + Oxygen + H+ + Estrone => 2-Hydroxyestrone + H2O + NADP+
51. RE2235: NADPH + Oxygen + H+ + Estrone => H2O + NADP+ + 16alpha-Hydroxyestrone
52. R02358: Estrone + UDPglucuronate => Estrone glucuronide + UDP
53. RE1582: NADPH + Oxygen + H+ + Estrone => H2O + NADP+ + 4-hydroxyestrone
54. R02476: Androsterone + NAD+ <=> 5alpha-Androstane-3,17-dione + NADH
55. R02477: Androsterone + NADP+ <=> 5alpha-Androstane-3,17-dione + NADPH
56. R02478: Androsterone + UDPglucuronate => Androsterone glucuronide + UDP
57. RE3220: Androsterone + H+ + Sulfate <=> H2O + androsterone sulfate
58. R02499: Testosterone + H+ + NADH <=> Androst-5-ene-3beta,17beta-diol + NAD+
59. R02500: Testosterone + H+ + NADPH <=> Androst-5-ene-3beta,17beta-diol + NADP+
60. R02502: Testosterone + UDPglucuronate => Testosterone glucuronide + UDP
61. RE1215: Oxygen + Testosterone + Reduced flavoprotein => H2O + 6beta-Hydroxytestosterone + Oxidized flavoprotein
62. RE1095: Oxygen + Testosterone + Reduced flavoprotein => H2O + 2beta-hydroxytestosterone + Oxidized flavoprotein
63. RE1216: Oxygen + Testosterone + Reduced flavoprotein => H2O + 11beta-hydroxytestosterone + Oxidized flavoprotein
64. R01834: 5alpha-Androstane-3,17-dione + Acceptor <=> Androst-4-ene-3,17-dione + Reduced acceptor
65. R02352: Estradiol-17beta + NAD+ <=> Estrone + NADH + H+
66. R02353: Estradiol-17beta + NADP+ <=> Estrone + NADPH + H+
67. RE3013: Estradiol-17beta + NADPH + Oxygen + H+ => 2-Hydroxyestradiol-17beta + H2O + NADP+
68. R03091: Estradiol-17beta + UDPglucuronate => Estradiol-17beta 3-glucuronide + UDP
69. RE1632: Estradiol-17beta + NADPH + Oxygen + H+ => H2O + NADP+ + 4-hydroxy-17beta-estradiol
70. R01837: 3beta-Hydroxyandrost-5-en-17-one + NAD+ <=> Androst-4-ene-3,17-dione + NADH + H+
71. R01839: 3beta-Hydroxyandrost-5-en-17-one + NADP+ <=> Androst-4-ene-3,17-dione + NADPH + H+
72. R03405: 3'-Phosphoadenylyl sulfate + Alcohol + 3beta-Hydroxyandrost-5-en-17-one => Adenosine 3',5'-bisphosphate + 3beta-Hydroxyandrost-5-en-17-one 3-sulfate
73. RE1133: 3'-Phosphoadenylyl sulfate + 3beta-Hydroxyandrost-5-en-17-one => Adenosine 3',5'-bisphosphate + H+ + 3beta-Hydroxyandrost-5-en-17-one 3-sulfate
74. R03980: Estrone 3-sulfate + H2O => Sulfate + Estrone
75. R01835: 5beta-Androstane-3,17-dione + Acceptor <=> Androst-4-ene-3,17-dione + Reduced acceptor
76. R02497: 17beta-Hydroxyandrostan-3-one + Acceptor <=> Testosterone + Reduced acceptor
77. RE2767: 17beta-Hydroxyandrostan-3-one + Acceptor <=> Testosterone + Reduced acceptor
78. RE3218: H+ + Sulfate + 17beta-Hydroxyandrostan-3-one <=> H2O + 5alpha-dihydrotestosterone sulfate
79. RE3111: NAD+ + Androst-5-ene-3beta,17beta-diol <=> NADH + H+ + 17beta-Hydroxyandrostan-3-one
80. R04309: 3alpha-Hydroxy-5beta-androstan-17-one + NAD+ <=> 5beta-Androstane-3,17-dione + NADH
81. R04310: 3alpha-Hydroxy-5beta-androstan-17-one + NADP+ <=> 5beta-Androstane-3,17-dione + NADPH
82. R04352: 3alpha-Hydroxy-5beta-androstan-17-one + UDPglucuronate => Etiocholan-3alpha-ol-17-one 3-glucuronide + UDP
83. R03404: 3beta-Hydroxyandrost-5-en-17-one 3-sulfate + H2O <=> 3beta-Hydroxyandrost-5-en-17-one + Sulfate
84. R04678: 16alpha-Hydroxyandrost-4-ene-3,17-dione + H+ + NADH <=> 16alpha-Hydroxydehydroepiandrosterone + NAD+
85. R04680: 16alpha-Hydroxyandrost-4-ene-3,17-dione + H+ + NADPH <=> 16alpha-Hydroxydehydroepiandrosterone + NADP+
86. R04681: Estriol + NAD+ <=> 16alpha-Hydroxyestrone + NADH + H+
87. R04682: Estriol + NADP+ <=> 16alpha-Hydroxyestrone + NADPH + H+
88. R04683: UDPglucuronate + Estriol => UDP + 16-Glucuronide-estriol
89. R04757: 11beta-Hydroxyandrost-4-ene-3,17-dione + NAD+ <=> Adrenosterone + NADH + H+
90. R04758: 11beta-Hydroxyandrost-4-ene-3,17-dione + NADP+ <=> Adrenosterone + NADPH + H+
91. R02498: 5beta-Dihydrotestosterone + Acceptor <=> Testosterone + Reduced acceptor
92. RE1630: 2-Hydroxyestrone + S-Adenosyl-L-methionine <=> S-Adenosyl-L-homocysteine + H+ + 2-Methoxyestrone
93. RE1631: 2-Hydroxyestrone + S-Adenosyl-L-methionine <=> S-Adenosyl-L-homocysteine + H+ + 2-hydroxy-3-methoxyestrone
94. RE2337: 2-Hydroxyestrone <=> H+ + 2-hydroxyestrone sulfate
95. RE1696: 2-Hydroxyestrone + H2O2 <=> H2O + estrone-2,3-semiquinone
96. R04353: 2-Methoxyestrone + UDPglucuronate => 2-Methoxyestrone 3-glucuronide + UDP
97. RE2386: 2-Hydroxyestradiol-17beta + S-Adenosyl-L-methionine <=> S-Adenosyl-L-homocysteine + H+ + 2-methoxy-17beta-estradiol
98. RE1627: 2-Hydroxyestradiol-17beta + S-Adenosyl-L-methionine <=> S-Adenosyl-L-homocysteine + H+ + 2-hydroxy-3-methoxy-17beta-estradiol
99. RE2338: 2-Hydroxyestradiol-17beta <=> H+ + 2-hydroxy-17beta-estradiol sulfate
100. RE1697: 2-Hydroxyestradiol-17beta + H2O2 <=> H2O + 17beta-estradiol-2,3-semiquinone
101. R04354: 2-Methoxyestradiol-17beta + UDPglucuronate => 2-Methoxy-estradiol-17beta 3-glucuronide + UDP
102. RE1628: S-Adenosyl-L-methionine + 4-hydroxy-17beta-estradiol <=> S-Adenosyl-L-homocysteine + H+ + 4-methoxy-17beta-estradiol
103. RE3023: 4-hydroxy-17beta-estradiol <=> H+ + 4-hydroxy-17beta-estradiol sulfate
104. RE1698: H2O2 + 4-hydroxy-17beta-estradiol <=> H2O + 17beta-estradiol-3,4-semiquinone
105. RE1629: S-Adenosyl-L-methionine + 4-hydroxyestrone <=> S-Adenosyl-L-homocysteine + H+ + 4-methoxyestrone
106. RE2336: 4-hydroxyestrone <=> H+ + 4-hydroxyestrone sulfate
107. RE1695: H2O2 + 4-hydroxyestrone <=> H2O + estrone-3,4-semiquinone
108. RE3108: NADP+ + 5alpha-androstane-3alpha,17beta-diol <=> NADPH + H+ + 17beta-Hydroxyandrostan-3-one
109. RE3208: H+ + 17beta-estradiol sulfate <=> Estradiol-17beta
110. RE1816: Glutathione + 17beta-estradiol-3,4-quinone <=> 4-hydroxy-17beta-estradiol-2-S-glutathione
111. RE1635: Glutathione + 17beta-estradiol-2,3-quinone <=> 2-hydroxy-17beta-estradiol-4-S-glutathione
112. RE2318: Glutathione + 17beta-estradiol-2,3-quinone <=> 2-hydroxy-17beta-estradiol-1-S-glutathione
113. RE1817: Glutathione + estrone-3,4-quinone <=> 4-hydroxyestrone-2-S-glutathione
114. RE2319: Glutathione + estrone-2,3-quinone <=> 2-hydroxyestrone-4-S-glutathione
115. RE1815: Glutathione + estrone-2,3-quinone <=> 2-hydroxyestrone-1-S-glutathione
116. RE1702: Oxygen + 17beta-estradiol-3,4-semiquinone => O2.- + 17beta-estradiol-3,4-quinone
117. RE1701: Oxygen + 17beta-estradiol-2,3-semiquinone => O2.- + 17beta-estradiol-2,3-quinone
118. RE1700: Oxygen + estrone-3,4-semiquinone => O2.- + estrone-3,4-quinone
119. RE1699: Oxygen + estrone-2,3-semiquinone => O2.- + estrone-2,3-quinone
120. RE3219: H+ + androsterone sulfate <=> Androsterone
121. R01317: Phosphatidylcholine + H2O => Lysophospholipid + Arachidonate
122. R01596: Arachidonate + Oxygen => 12(S)-HPETE
123. R01593: Arachidonate + Oxygen => 15(S)-HPETE
124. R07041: Arachidonate + Oxygen + NADPH + H+ => 20-HETE + NADP+ + H2O
125. R07046: Arachidonate + Oxygen + NADPH + H+ => 19(S)-HETE + NADP+ + H2O
126. R07052: Arachidonate + Oxygen + NADPH + H+ => 5,6-EET + NADP+ + H2O
127. RE3286: Arachidonate + FADH2 + Oxygen => FAD + H2O + 5,6-EET
128. R07051: Arachidonate + Oxygen + NADPH + H+ => 8,9-EET + NADP+ + H2O
129. RE3288: Arachidonate + FADH2 + Oxygen => FAD + H2O + 8,9-EET
130. R07050: Arachidonate + Oxygen + NADPH + H+ => 11,12-EET + NADP+ + H2O
131. RE3287: Arachidonate + FADH2 + Oxygen => FAD + H2O + 11,12-EET
132. R07048: Arachidonate + Oxygen + NADPH + H+ => 14,15-EET + NADP+ + H2O
133. RE3289: Arachidonate + FADH2 + Oxygen => FAD + H2O + 14,15-EET
134. R07054: Arachidonate + Oxygen + NADPH + H+ => 16(R)-HETE + NADP+ + H2O
135. RE3648: Arachidonate + NADPH + Oxygen + H+ => H2O + NADP+ + 9(S)-HETE
136. RE3647: Arachidonate + NADPH + Oxygen + H+ => H2O + NADP+ + 11-hydroxyeicosatetraenoate
137. RE3042: Arachidonate + Oxygen + Reduced acceptor => Acceptor + H2O + 15(R)-Hydroxy-(5Z,8Z,11Z,13E)-eicosatetraenoate
138. RE3646: Arachidonate + NADPH + Oxygen + H+ => H2O + NADP+ + 8-hydroxyeicosatetraenoate
139. RE3649: Arachidonate + NADPH + Oxygen + H+ => H2O + NADP+ + 13-HETE
140. RE3650: Arachidonate + NADPH + Oxygen + H+ => H2O + NADP+ + 7-HETE
141. RE3651: Arachidonate + NADPH + Oxygen + H+ => H2O + NADP+ + 10-HETE
142. RE3653: Arachidonate + NADPH + Oxygen + H+ => H2O + NADP+ + 18-HETE
143. RE3654: Arachidonate + NADPH + Oxygen + H+ => H2O + NADP+ + 17-HETE
144. RE3041: Leukotriene A4 + NADPH + Oxygen + H+ => H2O + NADP+ + 5(S),6(S)-epoxy-15(S)-hydroxy-7E,9E,11Z,13E-eicosatetraenoic acid anion
145. RE3476: 5(S)-HETE + NADP+ <=> NADPH + H+ + 5-oxo-(6E,8Z,11Z,14Z)-eicosatetraenoic acid
146. RE3474: 5(S)-HETE + NADPH + Oxygen + H+ => H2O + NADP+ + 20-hydroxy-5S-HETE
147. RE3525: 5(S)-HETE + Oxygen + H+ => H2O + 5,12-DiHETE
148. RE3475: 5(S)-HETE + Oxygen + H+ => H2O + 5,15-DiHETE
149. RE3519: H2O + (5Z,9E,14Z)-(8xi,11R,12S)-11,12-Epoxy-8-hydroxyicosa-5,9,14-trienoic <=> (5Z,9E,14Z)-(8xi,11xi,12S)-8,11,12-Trihydroxyicosa-5,9,14-trienoate
150. RE3518: NADPH + Oxygen + H+ + (5Z,9E,14Z)-(8xi,11R,12S)-11,12-Epoxy-8-hydroxyicosa-5,9,14-trienoic => H2O + NADP+ + 20-OH-hepoxilin A3
151. RE3521: Glutathione + (5Z,9E,14Z)-(8xi,11R,12S)-11,12-Epoxy-8-hydroxyicosa-5,9,14-trienoic <=> hepoxilin A3-C
152. R07034: Glutathione + 5(S)-HPETE <=> Oxidized glutathione + 5(S)-HETE + H2O
153. RE3520: 12(S)-HPETE <=> (5Z,9E,14Z)-(8xi,11R,12S)-11,12-Epoxy-8-hydroxyicosa-5,9,14-trienoic
154. RE2257: 12(S)-HPETE + Glutathione <=> 12-hydroxyeicosatetraenoate + H2O + Oxidized glutathione
155. R07035: Glutathione + 15(S)-HPETE <=> Oxidized glutathione + 15(S)-HETE + H2O
156. R07042: 15(S)-HPETE <=> 15H-11,12-EETA
157. R07043: 15(S)-HPETE <=> 11H-14,15-EETA
158. RE3033: Oxygen + 15(S)-HPETE => H2O2 + 5(S),6(S)-epoxy-15(S)-hydroxy-7E,9E,11Z,13E-eicosatetraenoic acid anion
159. RE3036: 15(S)-HPETE <=> 14,15-DiHETE
160. RE1953: NAD+ + Lipoxin A4 <=> NADH + H+ + 15-oxo-lipoxin A4
161. RE2563: H2O + 2-Arachidonoylglycerol <=> Arachidonate + Glycerol + H+
162. R07111: 5,6-EET + H2O <=> 5,6-DHET
163. R07110: 8,9-EET + H2O <=> 8,9-DHET
164. R07109: 11,12-EET + H2O <=> 11,12-DHET
165. RE3424: ATP + CoA + H2O + NAD+ + Oxygen + 11,12-EET => Acetyl-CoA + AMP + CoA + H2O2 + NADH + Pyrophosphate + 9,10-epoxy-(6Z,12Z)-octadecadienoic acid
166. R07108: 14,15-EET + H2O <=> 14,15-DHET
167. RE3427: ATP + CoA + H2O + NAD+ + NADH + Oxygen + H+ + 14,15-EET => Acetyl-CoA + AMP + CoA + H2O2 + NAD+ + NADH + Pyrophosphate + H+ + 12,13-epoxy-(6Z,9Z)-octadecadienoic acid
168. R07044: 15H-11,12-EETA + H2O <=> 11,12,15-THETA
169. R07045: 11H-14,15-EETA + H2O <=> 11,14,15-THETA
170. RE3640: 12-hydroxyeicosatetraenoate + Oxygen + H+ => H2O + 11,12-dihydroxy-5(E),7(E),9(E),14(Z)-eicosatetraenoate
171. RE3513: 12-hydroxyeicosatetraenoate + Oxygen + H+ => H2O + 5,12-DiHETE
172. RE3522: 12-hydroxyeicosatetraenoate + NADPH + Oxygen + H+ => H2O + NADP+ + 12,20-DiHETE
173. RE3644: 12-hydroxyeicosatetraenoate + NADH + H+ <=> NAD+ + 12-HETrE
174. RE3526: Oxygen + H+ + 5-oxo-(6E,8Z,11Z,14Z)-eicosatetraenoic acid => H2O + 5-oxo-12(S)-hydroxy-eicosa-6E,8Z,10E,14Z-tetraenoate
175. RE2048: Oxygen + 15(R)-Hydroxy-(5Z,8Z,11Z,13E)-eicosatetraenoate => H2O + 5(S),6(S)-epoxy-15(R)-hydroxyeicosatetraenoate
176. RE1952: H2O + 5(S),6(S)-epoxy-15(R)-hydroxyeicosatetraenoate <=> 15-epi-lipoxin A4
177. RE1956: H2O + 5(S),6(S)-epoxy-15(R)-hydroxyeicosatetraenoate <=> 15-epi-lipoxin B4
178. RE3040: H2O + 5(S),6(S)-epoxy-15(S)-hydroxy-7E,9E,11Z,13E-eicosatetraenoic acid anion <=> Lipoxin A4
179. RE3038: H2O + 5(S),6(S)-epoxy-15(S)-hydroxy-7E,9E,11Z,13E-eicosatetraenoic acid anion <=> Lipoxin B4
180. RE3425: ATP + CoA + H2O + NAD+ + Oxygen + 9,10-epoxy-(6Z,12Z)-octadecadienoic acid => Acetyl-CoA + AMP + CoA + H2O2 + NADH + Pyrophosphate + H+ + 7,8-epoxy-(4Z,10Z)-hexadecadienoic acid
181. RE3426: ATP + CoA + H2O + NAD+ + NADH + Oxygen + H+ + 7,8-epoxy-(4Z,10Z)-hexadecadienoic acid => Acetyl-CoA + AMP + CoA + H2O2 + NAD+ + NADH + Pyrophosphate + H+ + 5,6-epoxy-(8Z)-tetradecenoic acid
182. RE3429: ATP + CoA + H2O + NAD+ + NADH + Oxygen + H+ + 10,11-epoxy-(4Z,7Z)-hexadecadienoic acid => Acetyl-CoA + AMP + CoA + H2O2 + NAD+ + NADH + Pyrophosphate + H+ + 8,9-epoxy-(5Z)-tetradecenoic acid
183. RE3428: ATP + CoA + H2O + NAD+ + Oxygen + 12,13-epoxy-(6Z,9Z)-octadecadienoic acid => Acetyl-CoA + AMP + CoA + H2O2 + NADH + Pyrophosphate + H+ + 10,11-epoxy-(4Z,7Z)-hexadecadienoic acid
184. RE2754: H2O + noladin ether <=> Arachidonate + Glycerol + H+
185. RE1954: NADPH + H+ + 15-oxo-lipoxin A4 <=> NADP+ + 13,14-dihydro-15-oxo-lipoxin A4
186. RE1955: NADPH + H+ + 13,14-dihydro-15-oxo-lipoxin A4 <=> NADP+ + 13,14-dihydro- lipoxin A4
187. RE3514: NADPH + Oxygen + H+ + 5,12-DiHETE => H2O + NADP+ + 5,12,20-TriHETE
188. RE3470: NADP+ + 5,12-DiHETE <=> NADPH + H+ + 5-oxo-12(S)-hydroxy-eicosa-6E,8Z,10E,14Z-tetraenoate
189. RE3469: 5-oxo-12(S)-hydroxy-eicosa-6E,8Z,10E,14Z-tetraenoate <=> 5-oxo-6-trans-leukotriene B4
190. RE3044: Oxygen + H+ + 14,15-DiHETE => H2O + Lipoxin B4
191. RE2638: ATP + CoA + Glycine + 3alpha-Hydroxy-5beta-cholanate <=> AMP + CoA + Pyrophosphate + H+ + glycolithocholate
192. RE2649: H2O + Propanoyl-CoA <=> CoA + Propanoate + H+
193. R01461: Acyl-CoA + Cholesterol => CoA + Cholesterol ester
194. R01463: Cholesterol + Oxygen + NADPH + H+ => 7alpha-Hydroxycholesterol + NADP+ + H2O
195. RE2637: ATP + CoA + Taurine + 3alpha-Hydroxy-5beta-cholanate <=> AMP + CoA + Pyrophosphate + H+ + Taurolithocholate
196. RE1845: Taurine + Chenodeoxycholoyl-CoA <=> CoA + H+ + Taurochenodeoxycholate
197. RE1846: Taurine + deoxycholoyl-CoA <=> CoA + H+ + Taurodeoxycholate
198. R02794: ATP + 3alpha,7alpha,12alpha-Trihydroxy-5beta-cholanate + CoA => AMP + Pyrophosphate + Choloyl-CoA
199. RE2112: 3alpha,7alpha,12alpha-Trihydroxy-5beta-cholanate + H2O + NADP+ => NADPH + Oxygen + H+ + 3alpha,12alpha-Dihydroxy-5beta-cholanate
200. R03718: Choloyl-CoA + Glycine => CoA + Glycocholate
201. R03720: Choloyl-CoA + Taurine => CoA + Taurocholate
202. RE1834: H2O + Choloyl-CoA <=> 3alpha,7alpha,12alpha-Trihydroxy-5beta-cholanate + CoA + H+
203. R03719: Propanoyl-CoA + Choloyl-CoA <=> CoA + 3alpha,7alpha,12alpha-Trihydroxy-5beta-24-oxocholestanoyl-CoA
204. R03974: ATP + Chenodeoxycholate + CoA => AMP + Pyrophosphate + Chenodeoxycholoyl-CoA
205. R01462: Cholesterol ester + H2O => Cholesterol + Carboxylate
206. RE1796: 7alpha-Hydroxycholesterol + NAD+ <=> NADH + H+ + 7alpha-Hydroxycholest-4-en-3-one
207. RE2636: NADPH + Oxygen + H+ + 3alpha-Hydroxy-5beta-cholanate => H2O + NADP+ + 3alpha,12alpha-Dihydroxy-5beta-cholanate
208. RE1852: 3alpha-Hydroxy-5beta-cholanate <=> H+ + sulfolithocholate
209. RE2635: ATP + CoA + 3alpha,12alpha-Dihydroxy-5beta-cholanate <=> AMP + Pyrophosphate + deoxycholoyl-CoA
210. R04507: ATP + 3alpha,7alpha-Dihydroxy-5beta-cholestanate + CoA => AMP + Pyrophosphate + 3alpha,7alpha-Dihydroxy-5beta-cholestanoyl-CoA
211. RE1836: CoA + Oxygen + 3alpha,7alpha-Dihydroxy-5beta-cholestanoyl-CoA <=> H2O + Propanoyl-CoA + Chenodeoxycholoyl-CoA
212. R04580: ATP + 3alpha,7alpha,12alpha-Trihydroxy-5beta-cholestanoate + CoA => AMP + Pyrophosphate + 3alpha,7alpha,12alpha-Trihydroxy-5beta-cholestanoyl-CoA
213. RE3346: NADH + H+ + 3alpha,7alpha,12alpha-Trihydroxy-5beta-cholestanoate <=> H2O + NAD+ + 3alpha,7alpha,12alpha-trihydroxy-5beta-cholestan-27-al
214. RE1814: Oxygen + 3alpha,7alpha,12alpha-Trihydroxy-5beta-cholestanoyl-CoA => H2O2 + 3alpha,7alpha,12alpha-Trihydroxy-5beta-cholest-24-enoyl-CoA
215. RE1835: H2O + Chenodeoxycholoyl-CoA <=> CoA + H+ + Chenodeoxycholate
216. R04546: Propanoyl-CoA + Chenodeoxycholoyl-CoA <=> CoA + 3alpha,7alpha-Dihydroxy-5beta-cholestanoyl-CoA
217. R04805: 3alpha,7alpha,26-Trihydroxy-5beta-cholestane + NAD+ <=> 3alpha,7alpha-Dihydroxy-5beta-cholestan-26-al + NADH
218. R04506: 3alpha,7alpha-Dihydroxy-5beta-cholestan-26-al + NAD+ + H2O <=> 3alpha,7alpha-Dihydroxy-5beta-cholestanate + NADH + H+
219. RE1832: FAD + 3alpha,7alpha,12alpha,24-Tetrahydroxy-5beta-cholestanoyl-CoA <=> FADH2 + 3alpha,7alpha,12alpha-Trihydroxy-5beta-24-oxocholestanoyl-CoA
220. R04817: 7alpha-Hydroxy-5beta-cholestan-3-one + NADP+ <=> 7alpha-Hydroxycholest-4-en-3-one + NADPH + H+
221. R04806: 3alpha,7alpha-Dihydroxy-5beta-cholestane + NADPH + Oxygen + H+ => 3alpha,7alpha,26-Trihydroxy-5beta-cholestane + NADP+ + H2O
222. R04818: 3alpha,7alpha-Dihydroxy-5beta-cholestane + NAD+ <=> 7alpha-Hydroxy-5beta-cholestan-3-one + NADH + H+
223. R04819: 3alpha,7alpha-Dihydroxy-5beta-cholestane + NADP+ <=> 7alpha-Hydroxy-5beta-cholestan-3-one + NADPH + H+
224. RE1810: 3alpha,7alpha-Dihydroxy-5beta-cholestane + NADP+ <=> NADPH + H+ + 7alpha-Hydroxycholest-4-en-3-one
225. RE1826: 3alpha,7alpha-Dihydroxy-5beta-cholestane + NADPH + Oxygen + H+ => 5beta-cholestane-3alpha,7alpha,27-triol + H2O + NADP+
226. R04823: 7alpha,12alpha-Dihydroxy-5beta-cholestan-3-one + NADP+ <=> 7alpha,12alpha-Dihydroxycholest-4-en-3-one + NADPH + H+
227. R04807: 3alpha,7alpha,12alpha-Trihydroxy-5beta-cholestane + Oxygen + NADPH + H+ => 3alpha,7alpha,12alpha,26-Tetrahydroxy-5beta-cholestane + NADP+ + H2O
228. R04824: 3alpha,7alpha,12alpha-Trihydroxy-5beta-cholestane + NAD+ <=> 7alpha,12alpha-Dihydroxy-5beta-cholestan-3-one + NADH + H+
229. R04825: 3alpha,7alpha,12alpha-Trihydroxy-5beta-cholestane + NADP+ <=> 7alpha,12alpha-Dihydroxy-5beta-cholestan-3-one + NADPH + H+
230. RE1805: 3alpha,7alpha,12alpha-Trihydroxy-5beta-cholestane + NADPH + Oxygen + H+ => 5beta-cholestane-3alpha,7alpha,12alpha,27-tetraol + H2O + NADP+
231. RE1806: 3alpha,7alpha,12alpha-Trihydroxy-5beta-cholestane + NADPH + Oxygen + H+ => H2O + NADP+ + 5beta-cholestane-3alpha,7alpha,12alpha,25-tetrol
232. RE1798: NADPH + Oxygen + H+ + 7alpha-Hydroxycholest-4-en-3-one => H2O + NADP+ + 7alpha,12alpha-Dihydroxycholest-4-en-3-one
233. R04827: 7alpha,12alpha-Dihydroxycholest-4-en-3-one <=> 7alpha,12alpha-Dihydroxy-5alpha-cholestan-3-one
234. RE1831: H2O + 3alpha,7alpha,12alpha-Trihydroxy-5beta-cholest-24-enoyl-CoA <=> 3alpha,7alpha,12alpha,24-Tetrahydroxy-5beta-cholestanoyl-CoA
235. R04811: Propanoyl-CoA + Chenodeoxyglycocholoyl-CoA <=> CoA + 3alpha,7alpha-Dihydroxy-5beta-24-oxocholestanoyl-CoA
236. R04828: Chenodeoxyglycocholoyl-CoA + Glycine => CoA + Chenodeoxyglycocholate
237. RE2814: NAD+ + 27-Hydroxycholesterol <=> NADH + H+ + 7alpha-Hydroxycholest-4-en-3-one
238. RE1827: NADP+ + 27-Hydroxycholesterol <=> NADPH + H+ + 3beta-hydroxy-5-cholestenal
239. RE1803: NADPH + Oxygen + H+ + 27-Hydroxycholesterol => H2O + NADP+ + 7alpha,27-dihydroxycholesterol
240. RE2625: 5beta-cholestane-3alpha,7alpha,12alpha,27-tetraol + NAD+ <=> NADH + H+ + 3alpha,7alpha,12alpha-trihydroxy-5beta-cholestan-27-al
241. RE3251: 5beta-cholestane-3alpha,7alpha,12alpha,27-tetraol + NADPH + Oxygen + H+ => H2O + NADP+ + 5beta-cholestane-3alpha,7alpha,12alpha,27,27-pentaol
242. RE1804: 5beta-cholestane-3alpha,7alpha,27-triol + NAD+ <=> NADH + H+ + 3alpha,7alpha-dihydroxy-5beta-cholestan-27-al
243. RE1808: NADPH + Oxygen + H+ + 5beta-cholestane-3alpha,7alpha,12alpha,25-tetrol => H2O + NADP+ + 5beta-cholestane-3alpha,7alpha,12alpha,24S,25-pentol
244. RE1809: NADPH + Oxygen + H+ + 5beta-cholestane-3alpha,7alpha,12alpha,25-tetrol => H2O + NADP+ + 5beta-cholestane-3alpha,7alpha,12alpha,23,25-pentol
245. RE1812: NADPH + Oxygen + H+ + 5beta-cholestane-3alpha,7alpha,12alpha,25-tetrol => H2O + NADP+ + 5beta-cholestane-3alpha,7alpha,12alpha,25,27-pentol
246. RE1811: NADPH + Oxygen + H+ + 5beta-cholestane-3alpha,7alpha,12alpha,25-tetrol => H2O + NADP+ + 5beta-cholestane-3alpha,7alpha,12alpha,24R,25-pentol
247. RE2633: NADP+ + 5beta-cholestane-3alpha,7alpha,12alpha,24S,25-pentol <=> NADPH + H+ + 3alpha,7alpha,12alpha,25-tetrahydroxy-5beta-cholestane-24-one
248. RE1828: NADPH + Oxygen + H+ + 3beta-hydroxy-5-cholestene-27-oate => H2O + NADP+ + 3beta,7alpha-dihydroxy-5-cholestenoate
249. RE1830: H2O + NADP+ + 3beta-hydroxy-5-cholestenal <=> NADPH + H+ + 3beta-hydroxy-5-cholestene-27-oate
250. RE3508: H2O + NADP+ + 3beta-hydroxy-5-cholestenal <=> NADPH + H+ + 3beta-hydroxy-5-cholestene-27-oate
251. RE1829: NADP+ + 3beta,7alpha-dihydroxy-5-cholestenoate <=> NADPH + H+ + 7alpha-hydroxy-3-oxo-4-cholestenoic acid anion
252. RE2626: H2O + NADP+ + 3alpha,7alpha,12alpha-trihydroxy-5beta-cholestan-27-al <=> NADPH + H+ + 3alpha,7alpha,12alpha-Trihydroxy-5beta-cholestanoate
253. RE3252: 5beta-cholestane-3alpha,7alpha,12alpha,27,27-pentaol <=> H2O + 3alpha,7alpha,12alpha-trihydroxy-5beta-cholestan-27-al
254. RE1807: H2O + NADP+ + 3alpha,7alpha-dihydroxy-5beta-cholestan-27-al <=> NADPH + H+ + 3alpha,7alpha-Dihydroxy-5beta-cholestanate
255. RE2632: NADPH + Oxygen + H+ + 7alpha,27-dihydroxycholesterol => H2O + NADP+ + 3beta,7alpha-dihydroxy-5-cholestenoate
256. RE1851: glycolithocholate <=> H+ + sulfolithocholyglycine
257. R00424: GTP + H2O <=> 2-Amino-4-hydroxy-6-(erythro-1,2,3-trihydroxypropyl)dihydropteridine + Formate + H2O
258. R00428: GTP + H2O => Formamidopyrimidine nucleoside triphosphate
259. RE2650: Oxygen + L-Phenylalanine + Tetrahydrobiopterin => L-Tyrosine + tetrahydrobiopterin-4a-carbinolamine
260. R01793: Dihydrobiopterin + NADH + H+ <=> Tetrahydrobiopterin + NAD+
261. R01794: Dihydrobiopterin + NADPH + H+ <=> Tetrahydrobiopterin + NADP+
262. R01813: Tetrahydrobiopterin + NADP+ <=> 6-Lactoyl-5,6,7,8-tetrahydropterin + NADPH
263. RE3063: NADPH + H+ + 6-Pyruvoyltetrahydropterin <=> NADP+ + Tetrahydrobiopterin
264. R04285: 6-Lactoyl-5,6,7,8-tetrahydropterin + NADP+ <=> 6-Pyruvoyltetrahydropterin + NADPH + H+
265. R04286: 2-Amino-4-hydroxy-6-(erythro-1,2,3-trihydroxypropyl)dihydropteridine + H2O => 6-Pyruvoyltetrahydropterin + Triphosphate
266. R04620: 2-Amino-4-hydroxy-6-(erythro-1,2,3-trihydroxypropyl)dihydropteridine + H2O => 2-Amino-4-hydroxy-6-(D-erythro-1,2,3-trihydroxypropyl)-7,8- + Orthophosphate
267. R04639: 2-Amino-4-hydroxy-6-(erythro-1,2,3-trihydroxypropyl)dihydropteridine + H2O <=> 2,5-Diamino-6-(5'-triphosphoryl-3',4'-trihydroxy-2'-oxopentyl)-
268. R05046: Formamidopyrimidine nucleoside triphosphate + H2O => 2,5-Diaminopyrimidine nucleoside triphosphate + Formate
269. R05048: 2,5-Diaminopyrimidine nucleoside triphosphate => 2,5-Diamino-6-(5'-triphosphoryl-3',4'-trihydroxy-2'-oxopentyl)-
270. RE0830: tetrahydrobiopterin-4a-carbinolamine <=> H2O + quinonoid dihydrobiopterin
271. RE1709: tetrahydrobiopterin-4a-carbinolamine <=> H2O + O2'-4a-cyclic-tetrahydrobiopterin